NPSR1: innate immunity interactions
Curated in InnateDB. Organism: Homo sapiens.

- NPS physically associates with NPSR1 (physical association). competition binding, epithelial, ovary cell line, PMID 15312648